Ortholog: aminocarboxycyclopropane-forming enzyme
KEGG ortholog K15651
Symbol: cmaC
